Enzyme: ketol-acid reductoisomerase (NADP+)
EC 1.1.1.86
Class: Oxidoreductases > Acting on the CH-OH group of donors > With NAD+ or NADP+ as acceptor
Systematic name: (2R)-2,3-dihydroxy-3-methylbutanoate:NADP+ oxidoreductase (isomerizing)
Also called: dihydroxyisovalerate dehydrogenase (isomerizing); acetohydroxy acid isomeroreductase; ketol acid reductoisomerase; alpha-keto-beta-hydroxylacyl reductoisomerase; 2-hydroxy-3-keto acid reductoisomerase; acetohydroxy acid reductoisomerase; acetolactate reductoisomerase; dihydroxyisovalerate (isomerizing) dehydrogenase; isomeroreductase; reductoisomerase; ketol-acid reductoisomerase; (R)-2,3-dihydroxy-3-methylbutanoate:NADP+ oxidoreductase (isomerizing)

## Reaction
* (2R)-2,3-dihydroxy-3-methylbutanoate + NADP+ = (2S)-2-hydroxy-2-methyl-3-oxobutanoate + NADPH + H+

## Reactions in KEGG
* (R)-2,3-Dihydroxy-3-methylbutanoate + NADP+ <=> (S)-2-Acetolactate + NADPH + H+ (R04439)
* 2-Acetolactate + NADPH + H+ <=> 2,3-Dihydroxy-3-methylbutanoate + NADP+ (R03051)
* (R)-2,3-Dihydroxy-3-methylbutanoate + NADP+ <=> 3-Hydroxy-3-methyl-2-oxobutanoic acid + NADPH + H+ (R04440)
* (R)-2,3-Dihydroxy-3-methylpentanoate + NADP+ <=> (R)-3-Hydroxy-3-methyl-2-oxopentanoate + NADPH + H+ (R05068)
* (S)-2-Aceto-2-hydroxybutanoate <=> (R)-3-Hydroxy-3-methyl-2-oxopentanoate (R05069)
* (S)-2-Acetolactate <=> 3-Hydroxy-3-methyl-2-oxobutanoic acid (R05071)

## Substrates
* (2R)-2,3-dihydroxy-3-methylbutanoate; NADP+

## Products
* (2S)-2-hydroxy-2-methyl-3-oxobutanoate; NADPH; H+

## Pathways
* Valine, leucine and isoleucine biosynthesis (map00290)
* Pantothenate and CoA biosynthesis (map00770)
* Metabolic pathways (map01100)
* Biosynthesis of secondary metabolites (map01110)

## Comment
* Also catalyses the reduction of 2-ethyl-2-hydroxy-3-oxobutanoate to 2,3-dihydroxy-3-methylpentanoate. The enzyme, found in many bacteria and archaea, is specific for NADPH (cf. EC 1.1.1.382, ketol-acid reductoisomerase (NAD+) and EC 1.1.1.383, ketol-acid reductoisomerase [NAD(P)+]).

## Orthologs
* ketol-acid reductoisomerase (ilvC, K00053): budding yeast ILV5; Arabidopsis AT3G58610; E. coli ilvC

## History
* EC 1.1.1.86 created 1972, modified 1976, modified 1981 (EC 1.1.1.89 created 1972, incorporated 1976), modified 2015

## References
* Arfin SM and Umbarger HE. Purification and properties of the acetohydroxy acid isomeroreductase of Salmonella typhimurium. J Biol Chem 244:1118-27 (1969) PMID:4388025
* Hill RK et al. Stereochemistry of valine and isoleucine biosynthesis. IV. Synthesis, configuration, and enzymatic specificity of alpha-acetolactate and alpha-aceto-alpha-hydroxybutyrate. Bioorg Chem 8:175-189 (1979)
* Kiritani K et al. The reductoisomerase of Neurospora crassa. J Biol Chem 241:2047-2051 (1966)
* Satyanarayana T and Radhakrishnan AN. Biosynthesis of valine and isoleucine in plants. 3. Reductoisomerase of Phaseolus radiatus. Biochim Biophys Acta 110:380-8 (1965) PMID:5866387
* Brinkmann-Chen S et al. Uncovering rare NADH-preferring ketol-acid reductoisomerases. Metab Eng 26:17-22 (2014) PMID:25172159
